A KEGG ortholog group

[Reactions catalysed]
  N-Citryl-ethanolamine + L-Alanine + ATP <=> Alanyl-O-citryl-aminoehanol + Orthophosphate + ADP (R13583)

[Pathways]
  Biosynthesis of various siderophores (map00975)
  Metabolic pathways (map01100)
  Biosynthesis of secondary metabolites (map01110)

[Modules]
  Vibrioferrin biosynthesis, serine + citrate => vibrioferrin (M01059)

This ortholog is O-citryl-ethanolamine-alanine ligase.
KEGG ortholog K28706
Symbol: pvsA
EC: 6.3.2.-

[Cross-references]
  COG: COG0439

[References]
  Tanabe T et al. Analysis of the vibrioferrin biosynthetic pathway of Vibrio parahaemolyticus. Biometals 37:507-517 (2024) doi:10.1007/s10534-023-00566-x
  Tanabe T et al. Identification and characterization of genes required for biosynthesis and transport of the siderophore vibrioferrin in Vibrio parahaemolyticus. J Bacteriol 185:6938-49 (2003) doi:10.1128/JB.185.23.6938-6949.2003
